Reaction: 2 hydroxy hepta 2 4 diene 1 7 dioic acid + CO2 = 5 oxo pent 3 ene 1 2 5 tricarboxylic acid
Not balanced or not checked.
Compounds:
- 2 hydroxy hepta 2 4 diene 1 7 dioic acid (MNXM1093167; biggM:hhdd)
- CO2 (MNXM13; chebi:16526), CO2, charge 0, SMILES O=C=O
- 5 oxo pent 3 ene 1 2 5 tricarboxylic acid (MNXM1093494; biggM:opet)

The same reaction in each source database:
- BiGG: CO2 CO2 + 2 hydroxy hepta 2 4 diene 1 7 dioic acid C7H8O5 = 5 oxo pent 3 ene 1 2 5 tricarboxylic acid C8H8O7

Names: OPET decarboxylase

Source identifiers: BiGG OPETDC_1
MetaNetX MNXR160186
